Organism: Homo sapiens

Regulation collected from pathway and interaction resources:
- AMH (Anti-Muellerian hormone) activates [this complex] [CellChatDB, CellPhoneDB, ICELLNET, KEGG-MEDICUS; PMID 31683698, 32333774]

Intercellular roles and location: cell surface, plasma membrane, plasma membrane transmembrane, receptor, transmembrane

Target: ACVR1+AMHR2
Identifier: complex of Q04771_Q16671